Pathway figure: Proposed mechanism for CRIF1 modulation of the PKCD / NRF2 signaling pathway to facilitate redox homeostasis in BMMSCs after irradiation
Paper: Co-Activation of PKC-δ by CRIF1 Modulates Oxidative Stress in Bone Marrow Multipotent Mesenchymal Stromal Cells after Irradiation by Phosphorylating NRF2 Ser40. Lili Chen, et al. Theranostics. 2017;7(10):2634-2648. PMC5558558, F6

Caption: Proposed mechanism for CRIF1 modulation of the PKC-δ / NRF2 signaling pathway to facilitate redox homeostasis in BMMSCs after irradiation. CRIF1 co-activates KC-δ to phosphorylate NRF2 at Ser40 and promotes the dissociation of NRF2 from KEAP1. More stable NRF2 translocates into nucleus to activate its downstream target genes through binding to antioxidant response element (ARE) motifs, resulting in alleviation of oxidative stress in BMMSCs induced by radiative injury.
